Candidate Homo sapiens genes, from OCR of the figure and alias matching: ACY1, ADRA1D, GPR162, BMP1, PRCP, PGPEP1

Caption: a) The predicted biosynthetic pathway for Pyridomycin. b) Paired mass spectrometry data for this molecule was obtained from Streptomyces pyridomyceticus NRRL B-2517. c) Annotated mass fragments providing evidence that this molecule, or an isomer, is present in the biological sample
Paper: Interpretable adenylation domain specificity prediction using protein language models. Abhinav K. Adduri, et al. bioRxiv. 2025 Jan 18;NA(NA). PMC11761653, F12
Pathway figure: Seq2Hybrid recovers Pyridomycin BGC
